Pathway: sulfate assimilation
Organism: Urechis caupo (Innkeeper worm) (Spoonworm)

Class: Sulfur metabolism

Member: Bifunctional 3'-phosphoadenosine 5'-phosphosulfate synthase, UniProt Q27128, EC 2.7.7.4, 2.7.1.25
  sulfate + ATP + H(+) => adenosine 5'-phosphosulfate + diphosphate [RHEA:18133] PMID:8522184
  adenosine 5'-phosphosulfate + ATP => 3'-phosphoadenylyl sulfate + ADP + H(+) [RHEA:24152] PMID:8522184
  Function: Bifunctional enzyme with both ATP sulfurylase and adenosine 5'-phosphosulfate (APS) kinase activity, which mediates two steps in the sulfate activation pathway. The first step is the transfer of a sulfate group to ATP to yield APS, and the second step is the transfer of a phosphate group from ATP to APS yielding 3'-phosphoadenylylsulfate (PAPS: activated sulfate donor used by sulfotransferase).
  Evidence for the pathway: curator inference (PMID:8522184)
